RHO1 (SGD:S000006369)
GO-CAM causal activity model. Organism: Saccharomyces cerevisiae S288C.

Annotated activities:
- RHO1 has G-protein beta-subunit binding; input STE4 [PMID 12660244]
- RHO1 has GTPase activity [PMID 7962098]
- RHO1 acts in regulation of exocyst localization [PMID 11283608]
- RHO1 acts in actin cytoskeleton organization [PMID 8947028]
- RHO1 acts in small GTPase-mediated signal transduction [PMID 8621575]
- RHO1 acts in regulation of cell wall (1->3)-beta-D-glucan biosynthetic process (input FKS1) [PMID 8662910]
- RHO1 acts in cellular bud neck septin ring organization [PMID 26179915]
- RHO1 acts in regulation of secondary cell septum biogenesis [PMID 23878277]
- RHO1 acts in positive regulation of endocytosis [PMID 14593073]
- RHO1 acts in regulation of vacuole fusion, non-autophagic [PMID 11598008]
- RHO1 acts in regulation of protein localization [PMID 10893184]
- RHO1 acts in regulation of cell size [PMID 17302939]
- RHO1 acts in positive regulation of mitotic actomyosin contractile ring assembly [PMID 12419188]
- RHO1 acts in regulation of fungal-type cell wall organization [PMID 8621575]
- RHO1 acts in regulation of cell wall (1->3)-beta-D-glucan biosynthetic process [PMID 8602515]
- RHO1 acts in budding cell bud growth [PMID 8195291]
Other statements:
- RHO1 (located in Golgi apparatus) [PMID 1918143]
- RHO1 (located in cell periphery) [PMID 26928762]
- RHO1 (located in cellular bud neck) [PMID 8195291]
- RHO1 (located in cellular bud tip) [PMID 8195291]
- RHO1 (located in cellular bud) [PMID 26928762]
- RHO1 (located in endoplasmic reticulum) [PMID 26928762]
- RHO1 (located in fungal-type vacuole membrane) [PMID 11598008]
- RHO1 (located in incipient cellular bud site) [PMID 8195291]
- RHO1 (located in mating projection tip) [PMID 12660244]
- RHO1 (located in mitochondrial outer membrane) [PMID 16407407]
- RHO1 (located in mitochondrion) [PMID 16823961]
- RHO1 (located in peroxisome) [PMID 15596542]
- RHO1 (located in plasma membrane) [PMID 16622836]
- RHO1 (part of 1,3-beta-D-glucan synthase complex) [PMID 8602515]
- regulation of cell wall (1->3)-beta-D-glucan biosynthetic process